MNXR168950: reaction in the MetaNetX namespace

Reaction: 2 Fe(II)-[cytochrome b5] (MNXM1090125) + 4alpha-hydroxymethyl-5alpha-cholest-8-en-3beta-ol (MNXM726097) + O2 (MNXM735438) = 2 Fe(III)-[cytochrome b5] (MNXM1090126) + 4alpha-formyl-5alpha-cholest-8-en-3beta-ol (MNXM1103809) + 2 H2O (WATER)
Not balanced or not checked.
Compounds:
- Fe(II)-[cytochrome b5] (MNXM1090125; rheaG:10438)
- 4alpha-hydroxymethyl-5alpha-cholest-8-en-3beta-ol (MNXM726097; chebi:87053), C28H48O2, charge 0, SMILES CC(C)CCC[C@@H](C)[C@H]1CC[C@H]2C3=C(CC[C@]12C)[C@@]1(C)CC[C@H](O)[C@@H](CO)[C@@H]1CC3
- O2 (MNXM735438; chebi:15379), O2, charge 0, SMILES O=O
- Fe(III)-[cytochrome b5] (MNXM1090126; rheaG:10439)
- 4alpha-formyl-5alpha-cholest-8-en-3beta-ol (MNXM1103809; chebi:87054), C28H46O2, charge 0, SMILES CC(C)CCC[C@@H](C)[C@H]1CC[C@H]2C3=C(CC[C@]12C)[C@@]1(C)CC[C@H](O)[C@@H](C=O)[C@@H]1CC3
- H2O (WATER; mnx:WATER), H2O, charge 0, SMILES [H]O[H]

The same reaction in each source database:
- Rhea 46840: 4alpha-hydroxymethyl-5alpha-cholest-8-en-3beta-ol + 2 Fe(II)-[cytochrome b5] + O2 + 2 H(+) = 4alpha-formyl-5alpha-cholest-8-en-3beta-ol + 2 Fe(III)-[cytochrome b5] + 2 H2O
